MOB4 (MOB1, Mps One Binder kinase activator-like 3 (yeast))
Signalling relations curated in SPIKE. Organism: Homo sapiens.

- Interacts with: GDF9 (IP) [PMID 16169070]; CAB39 (Y2H) [PMID 17145710, 17353931]; PAICS (IP) [PMID 16169070]; MYL6 (IP) [PMID 16169070]; MYO9B (IP) [PMID 16169070]; UBE2V2 (IP) [PMID 16169070]; MCC (Y2H) [PMID 17145710]; LRIF1 (Y2H) [PMID 16169070]; ELK1 (IP) [PMID 16169070]; VHL (Y2H) [PMID 17145710, 17353931]; RIF1 (Y2H) [PMID 17145710]; STK11 (IP) [PMID 16169070]; PLEKHM1 (IP) [PMID 16169070]; FBLN1 (Y2H) [PMID 17145710]; SCMH1 (IP) [PMID 16169070, 16713569]; RAPGEF2 (Y2H) [PMID 20936779]; MED31 (IP) [PMID 16169070]; MED10 (Y2H) [PMID 16169070, 17145710]; EGLN2 (IP) [PMID 16169070]; BRK1 (Y2H) [PMID 17145710]; PTPRS (IP) [PMID 16169070]; KIDINS220 (Y2H) [PMID 16169070]; FADD (IP) [PMID 16169070]; RB1CC1 (Y2H) [PMID 17145710, 17353931]; SETDB1 (IP) [PMID 16169070]
- Interacts with: MCM2 (IP) [PMID 16169070]; ARHGEF15 (IP) [PMID 16189514]; TIMM13 (Y2H) [PMID 17145710, 17353931]; STK24 (Y2H) [PMID 17145710, 17353931]; TRAF3IP3 (IP) [PMID 18782753]; THAP4 (IP) [PMID 16169070]; CRMP1 (IP) [PMID 16169070]; CCDC59 (Y2H) [PMID 17145710, 17353931]; CCDC85B (Y2H) [PMID 16189514]